Pathway figure: Extracellular and intracellular triggers of inflammation in CF airways cells
Paper: Role of Cytokine-Induced Glycosylation Changes in Regulating Cell Interactions and Cell Signaling in Inflammatory Diseases and Cancer. Justine H. Dewald, et al. Cells. 2016 Dec;5(4):43. PMC5187527, F2
Possible Homo sapiens genes, matched automatically to the figure's text: FOSL2, NFKB1, JUNB, MAPK1, MAPK8, FOS, FOSB, IRF6, FOSL1, JUND, JUN, MAPK14, CXCL8, TNF, MAPK3, MAPK12, MAPK13, MAPK11, MAPK10, MAPK9

Caption: Extracellular and intracellular triggers of inflammation in CF airways cells. Pathogens, such as bacteria and viruses ①, as well as increased levels of pro-inflammatory cytokines, protease and ROS chronically present in CF airways ② lead to a constant stimulation of the ERK/MAPK pathway, resulting in NF-κB/IκB complex dissociation and NF-κB activation ③. NF-κB activation results in increased synthesis of pro-inflammatory cytokines, such as TNF, IL-8, IL-17 ④, leading to increased neutrophil influx ⑤, which contributes to the vicious inflammatory circle by releasing high amounts of oxidants, proteases and pro-inflammatory cytokines ⑥. Retention of ΔF508CFTR in the endoplasmic reticulum of airway epithelial cells induces unfolded protein response (UPR) ⑦, cell stress, NF-κB constitutive activation ⑧ and increased pro-inflammatory cytokines production ④, perpetuating the inflammatory response in the airways. In CF cells, the increased reactive oxygen species (ROS) production by mitochondria ⑨, as well as increased intracellular ceramide levels ⑩ contribute to NF-κB activation ③ and sustained inflammation, as well as cell apoptosis ⑪.
